Transcription factor: ARNT (aryl hydrocarbon receptor nuclear translocator)
Species: Homo sapiens
Database: OmniPath curated transcription factor targets

Targets, with the resources that list them (53):
- CP (ceruloplasmin): PAZAR; PMID 10777486
- FOS (Fos proto-oncogene, AP-1 transcription factor subunit): CollecTRI, DoRothEA, SIGNOR, TRRUST; PMID 21544813
- MCL1 (MCL1 apoptosis regulator, BCL2 family member): PAZAR; PMID 15611089
- MFSD2A (MFSD2 lysolipid transporter A, lysophospholipid): CollecTRI, DoRothEA, ExTRI, NTNU.Curated, TRRUST; PMID 21736709
- PGK1 (phosphoglycerate kinase 1): PAZAR; PMID 8089148, 8955077
- ALDOA (aldolase, fructose-bisphosphate A): DoRothEA, HOCOMOCO, KEGG, PAZAR; PMID 8089148, 8955077
- CXCR4 (C-X-C motif chemokine receptor 4): PAZAR; PMID 13679920
- CDK2 (cyclin dependent kinase 2): CollecTRI, DoRothEA, SIGNOR, TRRUST; PMID 21544813
- FECH (ferrochelatase): PAZAR; PMID 15312748
- BNIP3 (BCL2 interacting protein 3): CollecTRI, GEREDB, PAZAR; PMID 16972789, 12879018
- NOS3 (nitric oxide synthase 3): PAZAR; PMID 12963737
- EGLN1 (egl-9 family hypoxia inducible factor 1): PAZAR; PMID 15563275
- PPP5C (protein phosphatase 5 catalytic subunit): PAZAR; PMID 15328343
- VEGFA (vascular endothelial growth factor A): CollecTRI, DoRothEA, DoRothEA-A, ExTRI, KEGG, KEGG-MEDICUS, NTNU.Curated, PAZAR, TRRUST; PMID 10702253, 15930297, 16774940, 17413038, 18372249, 19020709, 21814878, 22076197 and 4 more
- EGLN2 (egl-9 family hypoxia inducible factor 2): CollecTRI, DoRothEA, GEREDB, TRRUST; PMID 15178343
- HIF1A (hypoxia inducible factor 1 subunit alpha): CollecTRI, DoRothEA, ExTRI, TRRUST; PMID 14764593, 16954428
- TGFB1 (transforming growth factor beta 1): KEGG-MEDICUS
- ENG (endoglin): PAZAR; PMID 12228247
- CCNE1 (cyclin E1): CollecTRI, DoRothEA, SIGNOR, TRRUST; PMID 21544813
- CYP1A1 (cytochrome P450 family 1 subfamily A member 1): CollecTRI, DoRothEA, ExTRI, SIGNOR, TRRUST; PMID 12369894, 12376470, 15832810, 16111650, 17012224, 17023418, 19255421, 19287966 and 6 more
- TGFB2 (transforming growth factor beta 2): KEGG-MEDICUS
- UGT1A6 (UDP glucuronosyltransferase family 1 member A6): CollecTRI, DoRothEA, DoRothEA-A, HTRI, HTRIdb, TRRUST; PMID 20854796, 9466822
- ID2 (inhibitor of DNA binding 2): PAZAR; PMID 15252039
- ABCG2 (ATP binding cassette subfamily G member 2 (JR blood group)): PAZAR; PMID 15044468
- TF (transferrin): PAZAR; PMID 9242677
- BHLHE40 (basic helix-loop-helix family member e40): CollecTRI, DoRothEA, FANTOM4, TRRUST; PMID 12354771
- JUN (Jun proto-oncogene, AP-1 transcription factor subunit): CollecTRI, DoRothEA, GEREDB, SIGNOR, TRRUST; PMID 20508969, 21544813
- LEP (leptin): CollecTRI, DoRothEA, ExTRI, GEREDB, PAZAR, RegNetwork, TRED; PMID 12215445, 12084725
- EGLN3 (egl-9 family hypoxia inducible factor 3): DoRothEA, PAZAR, ReMap; PMID 15823097
- TGFA (transforming growth factor alpha): KEGG-MEDICUS
- ESR1 (estrogen receptor 1): CollecTRI, DoRothEA, ReMap, TRRUST; PMID 17991765
- CA9 (carbonic anhydrase 9): CollecTRI, DoRothEA, ExTRI, GEREDB, PAZAR, SIGNOR, TRRUST; PMID 19154183, 22387692, 15184875
- BRCA1 (BRCA1 DNA repair associated): CollecTRI, DoRothEA, TRRUST; PMID 16567799
- FURIN (furin, paired basic amino acid cleaving enzyme): PAZAR; PMID 15611046
- GAD1 (glutamate decarboxylase 1): CollecTRI, DoRothEA, TRRUST; PMID 18335162
- GAPDH (glyceraldehyde-3-phosphate dehydrogenase): PAZAR; PMID 10542317
- SLC2A1 (solute carrier family 2 member 1): KEGG-MEDICUS
- TGFB3 (transforming growth factor beta 3): KEGG-MEDICUS, PAZAR; PMID 15155569
- TERT (telomerase reverse transcriptase): PAZAR; PMID 15199161
- HSP90B1 (heat shock protein 90 beta family member 1): PAZAR; PMID 15620698
- CITED2 (Cbp/p300 interacting transactivator with ED-rich tail 2): PAZAR; PMID 9887100
- EPO (erythropoietin): CollecTRI, DoRothEA, DoRothEA-A, ExTRI, KEGG, PAZAR, TRRUST; PMID 10207038, 11782478, 20631191, 8089148, 8408001, 8663540
- SERPINE1 (serpin family E member 1): CollecTRI, ExTRI, NTNU.Curated, PAZAR; PMID 12111005, 11877282
- ETS1 (ETS proto-oncogene 1, transcription factor): PAZAR; PMID 11708773
- CYP1B1 (cytochrome P450 family 1 subfamily B member 1): CollecTRI, DoRothEA, DoRothEA-A, ExTRI, GEREDB, HTRI, HTRIdb, SIGNOR, TRRUST; PMID 10051545, 12376470, 12801909, 16115918, 19255421, 19287966, 19376845, 21742528 and 1 more
- TFF3 (trefoil factor 3): PAZAR; PMID 11342587
- AHR (aryl hydrocarbon receptor): CollecTRI, DoRothEA, ExTRI, TRRUST; PMID 14529614, 15492120, 18540824, 23196670
- CTSD (cathepsin D): CollecTRI, DoRothEA, ExTRI, TRRUST; PMID 10471301, 9611253
- ENO1 (enolase 1): DoRothEA, HOCOMOCO, KEGG, PAZAR; PMID 8089148, 8955077
- RELB (RELB proto-oncogene, NF-kB subunit): CollecTRI, DoRothEA, TRRUST; PMID 17900530
- PDGFB (platelet derived growth factor subunit B): KEGG-MEDICUS
- TFRC (transferrin receptor): CollecTRI, DoRothEA, GEREDB, HOCOMOCO, KEGG, PAZAR; PMID 10446188, 10446187
- BHLHE41 (basic helix-loop-helix family member e41): DoRothEA, FANTOM4, PAZAR; PMID 12354771
